Phosphatidylinositol N-acetylglucosaminyltransferase subunit H (gene PIGH, UniProt Q32L89, BMDBP01294)

Organism: Bos taurus
Type: enzyme
General function: Involved in phosphatidylinositol N-acetylglucosaminyltr
Specific function: Part of the complex catalyzing the transfer of N-acetylglucosamine from UDP-N-acetylglucosamine to phosphatidylinositol, the first step of GPI biosynthesis.

Associated metabolites
Uridine diphosphate-N-acetylglucosamine

Pathways
Glycolipid biosynthesis; Glycosylphosphatidylinositol-anchor biosynthesis